Organism: Influenza A virus (A/Henry/1936(H1N1))
EC: 3.2.1.18
Specific function: Catalyzes the removal of terminal sialic acid residues from viral and cellular glycoconjugates. Cleaves off the terminal sialic acids on the glycosylated HA during virus budding to facilitate virus release. Additionally helps virus spread through the circulation by further removing sialic acids from the cell surface. These cleavages prevent self-aggregation and ensure the efficient spread of the progeny virus from cell to cell. Otherwise, infection would be limited to one round of replication. Described as a receptor-destroying enzyme because it cleaves a terminal sialic acid from the cellular receptors. May facilitate viral invasion of the upper airways by cleaving the sialic acid moieties on the mucin of the airway epithelial cells. Likely to plays a role in the budding process through its association with lipid rafts during intracellular transport. May additionally display a raft-association independent effect on budding. Plays a role in the determination of host range restriction on replication and virulence. Sialidase activity in late endosome/lysosome traffic seems to enhance virus replication.
Domains: Neur (PF00064)

## Gene Ontology
Biological process: carbohydrate metabolic process; viral budding from plasma membrane
Cellular component: integral to membrane; host cell plasma membrane; virion membrane
Molecular function: metal ion binding; exo-alpha-(2->3)-sialidase activity; exo-alpha-(2->6)-sialidase activity; exo-alpha-(2->8)-sialidase activity

Protein: Neuraminidase (gene NA, UniProt A4GCI9, HMDBP14389)